Caption: Modulation of oxidative stress is a central process in the development of obesity-induced insulin resistance. Increasing fat accumulation (Obesity) can generate oxidative stress in multiple ways, including increased mitochondria-derived ROS, increased activity of NADPH oxidases, decreased antioxidant expression, and promotion of a pro-inflammatory environment. By activating stress responsive pathways like JNK, increasing cytokine expression, or perhaps through direct oxidative damage of signaling proteins, this oxidative stress can lead to decreased insulin response of the insulin signaling pathway (right). These data suggest that reduction of oxidative stress may be a viable therapeutic or preventative treatment for insulin resistance.
Paper: Oxidative stress and diabetes: what can we learn about insulin resistance from antioxidant mutant mouse models?. JennaLynn Styskal, et al. Free Radic Biol Med. ;52(1):46-58. PMC3249484, F1
Pathway figure: Oxidative stress is a central process in the development of obesity-induced insulin resistance
